KEGG pathway mapping of VOC biosynthesis in Mz49, highlighting key enzymes and corresponding genes detected in the genome
Genomic prediction of phytase potential and stress tolerance in maize-associated plant growth-promoting rhizobacterium Enterobacter cloacae Mz49. Mai A. Amer, et al. AMB Express. 2025;15(NA). PMC12712290, F8

KEGG pathway mapping of VOC biosynthesis in Mz49, highlighting key enzymes and corresponding genes detected in the genome. Core steps include EC 2.2.1.6, Acetolactate synthase (ALS) (ilvHN) committing pyruvate to α-acetolactate, and EC 1.1.1.4, Butanediol dehydrogenase/acetoin reductase catalyzing acetoin to 2, 3-butanediol conversion. Pathway visualization integrates genomic annotations (green boxes) and GC–MS-confirmed VOCs (orange box)
